[Sulfur-carrier protein]-Gly-NH-CH2-C(O)-S-L-cysteine
KEGG compound C20729
Also called: [Sulfur-carrier protein]-S-L-cysteine

Properties
  Formula: C7H12N3O4SR

Reactions
  O-Phospho-L-serine + Thiocarboxy-[sulfur-carrier protein] <=> [Sulfur-carrier protein]-Gly-NH-CH2-C(O)-S-L-cysteine + Orthophosphate (R10610, EC 2.5.1.113)
  [Sulfur-carrier protein]-Gly-NH-CH2-C(O)-S-L-cysteine <=> [Sulfur-carrier protein]-Gly-Gly-L-Cys (R11523, EC 3.13.1.6)

Comment
  Generic compound in reaction hierarchy

Cross-references
  PubChem: 254741198
